Maturation and inactivation following cleavage by various caspases (Human).
GO-CAM causal activity model. Organism: Homo sapiens.

Steps, upstream to downstream:
1. cysteine-type endopeptidase activity, enabled by CASP1 [direct assay: PMID 9334240]
   input: IL18 [PMID 9334240]
   part of: protein maturation [PMID 9334240]
   is causally upstream of, positive effect (+) step 5 (IL18 cytokine activity) [direct assay: PMID 9334240]
2. cysteine-type endopeptidase activity, enabled by CASP3 [direct assay: PMID 9334240]
   input: IL18 [PMID 9334240]
   part of: protein processing [PMID 9334240]
   directly negatively regulates (-) step 5 (IL18 cytokine activity) [direct assay: PMID 9334240]
3. cysteine-type endopeptidase activity, enabled by CASP4 [direct assay: PMID 37993714]
   input: IL18 [PMID 37993714]
   part of: protein maturation [PMID 37993714]
   is causally upstream of, positive effect (+) step 5 (IL18 cytokine activity) [direct assay: PMID 37993714]
4. cysteine-type endopeptidase activity, enabled by CASP5 [direct assay: PMID 37993714]
   input: IL18 [PMID 37993714]
   part of: protein maturation [PMID 37993714]
   is causally upstream of, positive effect (+) step 5 (IL18 cytokine activity) [direct assay: PMID 37993714]
5. cytokine activity, enabled by IL18 [direct assay: PMID 14528293]
   part of: interleukin-18-mediated signaling pathway [PMID 14528293]

Gene products: CASP1, CASP3, CASP4, CASP5, IL18